Causal activity model. Organism: Danio rerio.

1. protein binding, enabled by upf3a [physical interaction: PMID 30944473]
   input: wdr5 [PMID 30944473]
2. protein binding, enabled by upf3b [physical interaction: PMID 30944473]
   input: wdr5 [PMID 30944473]
3. protein binding, enabled by wdr5 [physical interaction: PMID 30944473]
   input: upf3a [PMID 30944473]
Other statements:
- protein-containing complex (made of rbbp5, upf3a, wdr5) [physical interaction: PMID 30944473]

Gene products: rbbp5, upf3a, upf3b, wdr5

Model: ZDB-PUB-190405-14